Reaction: H2O + luteinizing hormone releasing hormone <-> L-Serine + Tyr-Gly + Leu-Arg-Pro-Gly + Glu-His-Trp (SABIO-RK)
MetaNetX Reaction: MNXR172336

Mus musculus: meprin A (EC 3.4.24.18).
  luteinizing hormone releasing hormone + H2O => Glu-His-Trp + Tyr-Gly + Leu-Arg-Pro-Gly + L-Serine; rate law Michaelis-Menten; pH 8.7; kcat 30.4 s^-1, Km(luteinizing hormone releasing hormone) 0.000292 M, kcat/Km(luteinizing hormone releasing hormone) 1e+05 M^-1 s^-1, concentration(unknown compound) 1.6e-08 M